Phosphorylated MAP kinase kinase MKK1/SSP32 (MAP kinase kinase MKK1/SSP32, MKK1, UniProt P32490)

Organism: Saccharomyces cerevisiae S288C
Modifications: Phosphate on MKK1
EC: 2.7.12.2

Function
MAPKK involved in the protein kinase C signaling pathway; involved in control of cell integrity; upon activation by Bck1p phosphorylates downstream target, Slt2p; functionally redundant with Mkk2p; MKK1 has a paralog, MKK2, that arose from the whole genome duplication. - Yeast Genome

Regulation
Phosphorylated serine/threonine-protein kinase BCK1/SLK1/SSP31 activates (+) Phosphorylated MAP kinase kinase MKK1/SSP32